Hypothesis of insulin signaling pathways associated with the regulation of CIDEA and CIDEC expression in human adipocytes
Differential regulation of CIDEA and CIDEC expression by insulin via Akt1/2- and JNK2-dependent pathways in human adipocytes. Minoru Ito, et al. J Lipid Res. 2011 Aug;52(8):1450-1460. PMC3137012, F8

Hypothesis of insulin signaling pathways associated with the regulation of CIDEA and CIDEC expression in human adipocytes. The regulation of CIDEA and CIDEC expression by insulin is mediated by PI3K signaling. However, the insulin signaling pathway involved in the regulation of CIDEA and CIDEC diverges into different pathways downstream of PI3K. Akt1/2 mediates insulin-induced downregulation of CIDEA, whereas JNK2 mediates insulin-induced upregulation of CIDEC. The insulin regulation of CIDEA and CIDEC via different signaling pathways would contribute separately to insulin-induced anti-apoptosis and lipid droplet formation in human adipocytes.

Automatic matches of the figure's words to Homo sapiens gene names (unchecked): AKT1, AKT2, CIDEA, CIDEC
